Pathway figure: Beyond Microsatellite Instability: Evolving Strategies Integrating Immunotherapy for Microsatellite Stable Colorectal Cancer
Paper: Beyond Microsatellite Instability: Evolving Strategies Integrating Immunotherapy for Microsatellite Stable Colorectal Cancer. Federica Pecci, et al. Curr Treat Options Oncol. 2021;22(8):69. PMC8192371, F1
Text mining of the figure suggests these Homo sapiens genes: TLR4, EGFR, LAG3, CD40, TAM, APCS
Text mining of the figure suggests these Mus musculus genes: Tlr4, Egfr, Tme, Lag3, Cd40, Apcs

Caption: pMMR CRC are characterized by an immune-excluded and immune-suppressive tumor microenvironment (TME), leading to resistance to immune checkpoint inhibitors (ICIs). In fact, tumor-infiltrating lymphocytes (TILs) and antigen-presenting cells (APCs) are located outside of tumor core and inner invasive margin, reducing their direct contact with tumor cells. Inside tumor core, myeloid-derived suppressor cells (MDSCs), tumor-associated macrophages (TAMs), and regulatory T cells (Treg) lead to suppression of immune response against cancer cells. Moreover, pMMR CRC detains low levels of neoantigens, impairing their presentation to CD8+ T cells. In this immune-excluded and immune-suppressive TME, chemotherapy, inducing immunogenic cell death (ICD), promotes exposure on tumor cell surface of calreticulin, able to inhibit tumor angiogenesis and increased TILs inside TME, and of heat shock protein (HSP) 70 and 90, able to bind CD40 on dendritic cells (DCs) and activating them. Moreover, ICD promotes the release from tumor cells of HMGB1 that could bind TLR4 on DCs surface and promote their activation. Radiotherapy leads to increased neoantigen presentation and release from tumor cells and increased expression of PD-L1. Anti-angiogenesis drugs, such as bevacizumab, and other multikinase inhibitors (MKI), such as regorafenib, are able to inhibit the immuno-suppressive effect of VEGF/VEGFR on TME, blocking the infiltration of MDSCs, TAMs, and Treg inside TME and the expression of T cell exhaustion markers (PD-1, LAG3, TIM3). Anti-EGFR drugs, inducing antibody-dependent cell-mediated cytotoxicity (ADCC), lead to cancer cells lysis by natural killer (NK) cells. Finally, alterations of MAPK pathway on cancer cells promote migration of suppressive immune cells inside TME and reduce TILs infiltration; therefore, drugs that target this axis might restore antitumor immune cell activity.
